EC 4.1.1.83, 4-hydroxyphenylacetate decarboxylase (SABIO-RK enzyme)
Other names: 4-(hydroxyphenyl)acetate carboxy-lyase (4-methylphenol-forming); p-hydroxyphenylacetate decarboxylase; p-Hpd; 4-Hpd; 4-hydroxyphenylacetate carboxy-lyase
Class: Lyases > Carbon-carbon lyases > carboxy-lyases

Reactions measured:
- H+ + 4-Hydroxyphenylacetate <-> CO2 + 4-Cresol
- H+ + 3,4-Dihydroxyphenylacetate <-> CO2 + 4-Methylcatechol